# Calreticulin (gene CALR, UniProt P27797, HMDBP07533, locus 19p13.3-p13.2); also called CRP55, Calregulin, ERp60, Endoplasmic reticulum resident protein 60, HACBP, grp60

Organism: Homo sapiens
Location: Cytoplasm; Secreted; extracellular space; cytosol; Endoplasmic reticulum lumen; extracellular matrix; Cell surface
General function: Involved in calcium ion binding
Specific function: Molecular calcium-binding chaperone promoting folding, oligomeric assembly and quality control in the ER via the calreticulin/calnexin cycle. This lectin interacts transiently with almost all of the monoglucosylated glycoproteins that are synthesized in the ER. Interacts with the DNA-binding domain of NR3C1 and mediates its nuclear export
Domains: Calreticulin (PF00262)

## Associated metabolites
Calcium; Melatonin (PMID 19449447, 12603316)

## Gene Ontology
Component: endoplasmic reticulum; organelle; membrane-bounded organelle; intracellular membrane-bounded organelle
Function: unfolded protein binding; calcium ion binding; ion binding; protein binding; binding; metal ion binding; cation binding
Process: metabolic process; macromolecule metabolic process; protein metabolic process; cellular protein metabolic process; protein folding

## References
PMID 19159218, PMID 15489334, PMID 1286669, PMID 19608861, PMID 15057824, PMID 19054851, PMID 1286667, PMID 9150948, PMID 2332496, PMID 1919005, PMID 1733953, PMID 7841019, PMID 3260607, PMID 1911778, PMID 2400400, PMID 8418194, PMID 7876246, PMID 8666824, PMID 10358038, PMID 11149926, PMID 11322874